Pathway figure: RNA modification in RA
Paper: RNA methylation in autoimmune rheumatic diseases: mechanisms and therapeutic potential. Yuyao Wang, et al. Front Immunol. 2026 May 01;17(NA). PMC13175974, F2
Candidate Homo sapiens genes, from OCR of the figure and alias matching: METTL3, YTHDC2, AMIGO2, RAC2, METTL14, WTAP, LASP1, TNFAIP3, SRC, CXCL10, IL16, IGF2BP1, FTO, ADAMTS15, SFRP1, ALKBH5, NLRP3, CH25H, IGF2BP3, YTHDC1, NSUN2, RRM2, MMP9, MMP3

Caption: RNA modification in RA. RA, a chronic inflammatory disease primarily targeting the joints, is characterized by synovial hyperplasia, immune cell infiltration, and subsequent cartilage and bone degradation. Emerging evidence highlights the critical role of RNA modifications, specifically m6A, m1A, and m5C, in RA pathogenesis, suggesting their potential as diagnostic biomarkers. Dysregulation of the m6A modification pathway, including increased expression of writers (METTL3, METTL14, WTAP) and altered expression of erasers (FTO, ALKBH5) and readers (IGF2BP3, YTHDC1), is linked to RA progression. These alterations impact m6A methylation status, subsequently affecting key processes such as inflammation, fibroblast-like synoviocyte (FLS) proliferation, and T-cell immunity. Furthermore, increased expression of the m5C writer, NSUN2, is also associated with RA, with its knockdown inhibiting the Wnt/β-catenin signaling pathway and decreasing the production of RA-related factors like MMP3, fibronectin, and interleukins. Collectively, these key RNA modification regulatory factors (METTL3, METTL14, WTAP, FTO, ALKBH5, IGF2BP3, YTHDC1, NSUN2, etc.) influence mRNA stability and expression and control cellular processes, thereby representing potential therapeutic targets for RA intervention (by Figdraw). AMIGO2, adhesion molecule with Ig-like domain 2; RAC2, ras-related C3 botulinum toxin substrate 2; IL-16, interleukin-16; IL-17, interleukin-17; TRAIL-DR4, tumor necrosis factor-related apoptosis-inducing ligand death receptor 4; ADAMTS15, a disintegrin and metalloproteinase with thrombospondin motifs 15; SFRP1, secreted frizzled related protein 1; NLRP3, NLR family-pyrin domain containing protein 3; CH25H, recombinant cholesterol-25-hydroxylase; RRM2, ribonucleotide reductase M2; RASGF1, ras protein-specific guanine nucleotide-releasing factor 1; mTORC1, mechanistic target of rapamycin complex 1; MMP3, matrix metalloproteinase 3
